MNXR188740: D-ribulose 5-phosphate formate-lyase

Reaction: 2-hydroxy-3-oxobutyl phosphate + H(+) + formate = alpha-D-ribofuranose 5-phosphate
Mass and charge balanced.
Compounds:
- 2-hydroxy-3-oxobutyl phosphate (MNXM1102294; chebi:50606), C4H9O6P, charge 0, SMILES CC(=O)C(O)COP(=O)(O)O
- H(+) (MNXM1; mnx:PROTON), H, charge 1, SMILES [H+]
- formate (MNXM39; chebi:15740), CHO2, charge -1, SMILES [H]C(=O)[O-]
- alpha-D-ribofuranose 5-phosphate (MNXM1363910; chebi:18189), C5H11O8P, charge 0, SMILES O=P(O)(O)OC[C@H]1O[C@H](O)[C@H](O)[C@@H]1O

The same reaction in each source database:
- BiGG R5PFL (D-ribulose 5-phosphate formate-lyase): 3,4-dihydroxy-2-butanone 4-phosphate + Formate + H+ = Alpha-D-Ribose 5-phosphate
